Reaction: 3-alpha(S)-Strictosidine <=> Strictosamide
KEGG reaction R08487

Equation
3-alpha(S)-Strictosidine <=> Strictosamide

Compounds
- 3-alpha(S)-Strictosidine (C03470, C27H34N2O9)
- Strictosamide (C16724, C26H30N2O8)

Substrate-product pairs
- 3-alpha(S)-Strictosidine / Strictosamide (RC02014)

Pathways
- Biosynthesis of various alkaloids (map00996)

Comment
- incomplete reaction
